Caption: Proposed biosynthesis pathway of rice flavonoids []. Abbreviations: CHS, chalcone synthase; CHI, chalcone isomerase; F3H, flavanone 3-hydroxylase; FLS, flavonol synthase; F3′H, flavonoid 3′-hydroxylase; DFR, dihydroflavonol 4-reductase; ANS, anthocyanidin synthase; UGT, UDP-glucosyl transferase; LAR, leucoanthocyanidin reductase; ANR, anthocyanidin reductase; FNSII, flavone synthase II; OMT, O-methyltransferase; F2H, flavanone 2-hydroxylase; CGT, C-glucosyl transferase; and DH, dehydratase; OsNOMT, rice naringenin 7-O-methyltransferase.
Paper: Rice Secondary Metabolites: Structures, Roles, Biosynthesis, and Metabolic Regulation. Weixuan Wang, et al. Molecules. 2018 Dec;23(12):3098. PMC6320963, Figure 10
Pathway figure: Proposed biosynthesis pathway of rice flavonoids []
